# TEL1

Organism: Saccharomyces cerevisiae S288C
Source: Gene Ontology annotations (SGD)

Targets (1):
- RIF1 (S000000479), DNA-binding protein RIF1: target of protein serine/threonine kinase activity, mutant phenotype, PMID 25329891

Regulator gene: S000000184, DNA-binding protein kinase TEL1
